SFRP4 (Homo sapiens): relations recorded in Comparative Toxicogenomics Database
Pathway Commons computed the links between genes from records about chemicals. Many just mean that two genes share a chemical or a treatment in the cited papers.

SFRP4 has its expression controlled by CGB3 [PMID 19955106]; CGB5 [PMID 19955106]; CGB8 [PMID 19955106]; NOG [PMID 27188386].
SFRP4 is affected by 2,2',5,5'-tetrachlorobiphenyl [PMID 36804509]; 2,3,7,8-tetrachlorodibenzodioxine [PMID 26159488]; 4-chloro-N-[(2S,6R)-2,6-dimethyl-1-piperidinyl]-3-sulfamoylbenzamide; 5-aza-2'-deoxycytidine [PMID 17463086, 17923031]; Arsenic [PMID 24675094]; Polyamines analog [PMID 17463086, 19934284]; aflatoxin B1 [PMID 27153756]; benzo[a]pyrene [PMID 27901495]; biguanides [PMID 17463086]; buserelin [PMID 19955106]; butanal [PMID 26079696]; calcitriol [PMID 26485663]; cisplatin [PMID 27392435]; copper(II) sulfate [PMID 19549813]; cyclothiazide; diethylstilbestrol [PMID 36621641]; dorsomorphin [PMID 27188386]; doxorubicin [PMID 29803840]; endosulfan [PMID 26159488]; fonofos [PMID 22847954]; genistein [PMID 15256057]; nickel atom [PMID 25583101]; paracetamol [PMID 26690555]; parathion [PMID 22847954]; perindopril.
SFRP4 is affected by phenylmercury acetate [PMID 26272509, 27188386]; poly(ethylene glycol) [PMID 24888373]; sodium arsenite [PMID 29301061]; terbufos [PMID 22847954]; trichostatin A [PMID 17923031]; triclosan [PMID 30510588]; urethane [PMID 28818685]; valproic acid [PMID 23179753, 26272509, 27188386, 29154799].